APH1B
Type: protein
Organism: Homo sapiens
Identifier: Q8WW43
Protein name: Gamma-secretase subunit APH-1B

Targets:
- APH1B up-regulates NCSTN by binding. PMID 12297508
- APH1B up-regulates PSEN1 by binding. PMID 12522139
- APH1B up-regulates PSEN2 by binding. PMID 12297508
- APH1B up-regulates PSENEN by binding. PMID 12522139